MNXR191869: R09540

Reaction: 2 Ascorbate radical + 2 H2O = 2 L-ascorbate + H2O2
Not balanced or not checked.
EC numbers: 1.11.1.11 (L-ascorbate peroxidase)

The same reaction in each source database:
- ModelSEED rxn16382 (R09540; L-ascorbate peroxidase; L-ascorbate:hydrogen-peroxide oxidoreductase; L-ascorbic acid peroxidase; L-ascorbic acid-specific peroxidase; ascorbate peroxidase; ascorbic acid peroxidase): H2O2 + 2 L-Ascorbate = 2 H2O + 2 H+ + 2 Ascorbate radical
- ModelSEED rxn23856 (L-ascorbate peroxidase; L-ascorbate:hydrogen-peroxide oxidoreductase; L-ascorbic acid peroxidase; L-ascorbic acid-specific peroxidase; RXN-3521.d; ascorbate peroxidase; ascorbic acid peroxidase): H2O2 + 2 L-Ascorbate = 2 H2O + 2 H+ + 2 Ascorbate radical
- ModelSEED rxn23857 (L-ascorbate peroxidase; L-ascorbate:hydrogen-peroxide oxidoreductase; L-ascorbic acid peroxidase; L-ascorbic acid-specific peroxidase; RXN-3521.m; ascorbate peroxidase; ascorbic acid peroxidase): H2O2 + 2 L-Ascorbate = 2 H2O + 2 H+ + 2 Ascorbate radical
- ModelSEED rxn23858 (L-ascorbate peroxidase; L-ascorbate:hydrogen-peroxide oxidoreductase; L-ascorbic acid peroxidase; L-ascorbic acid-specific peroxidase; RXN-3521.x; ascorbate peroxidase; ascorbic acid peroxidase): H2O2 + 2 L-Ascorbate = 2 H2O + 2 H+ + 2 Ascorbate radical
